Caption: The main mechanism leading to excessive apoptosis of PD neurons. This diagram illustrates the three interconnected pathways leading to excessive neuronal apoptosis in PD and their convergence on the mitochondrial apoptotic cascade. Mitochondrial dysfunction pathway (left): PD-related insults (α-synuclein aggregation, genetic mutations) reduce mitochondrial membrane potential (Δψm) and increase outer membrane permeabilization, releasing cytochrome c (Cyt C) into the cytoplasm. Cyt C binds Apaf-1 to form the apoptosome, activating caspase-9 and downstream caspase-3. Pro-apoptotic Bcl-2 family members (Bax and Bak) promote this process, while anti-apoptotic members (Bcl-2 and Bcl-xl) inhibit it. Neuroinflammation pathway (middle): Aggregated α-synuclein activates microglia via Toll-like receptors (TLR2/4), triggering MyD88-dependent NF-κB activation. This promotes transcription of pro-inflammatory cytokines (TNF-α, IL-1β, and IL-6), which activate neuronal death receptors and caspase-8, converging on caspase-3. Autophagy-lysosome pathway (right): Impaired autophagy (reduced Beclin1, decreased LC3-II conversion) leads to accumulation of damaged mitochondria and toxic protein aggregates, indirectly promoting apoptosis. Caspase-mediated cleavage of Beclin1 creates destructive feedback, amplifying mitochondrial apoptosis. The central convergence on caspase-3 highlights apoptosis as the final common pathway for diverse pathological insults
Paper: Exercise suppresses apoptosis for alleviating Parkinson’s disease: effects on pathophysiological molecular pathways. Junfei Chen, et al. Front Aging Neurosci. 2026 Mar 27;18(NA). PMC13066316, F1
Pathway figure: Main mechanism leading to excessive apoptosis of PD neurons
